Transport, Inner Membrane in Escherichia coli ATCC 8739 (part 1 of 2)
Subsystem of iEcolC_1368, a genome-scale metabolic model of Escherichia coli ATCC 8739. It holds 326 reactions and 245 genes.

- 1,2-Diacyl-sn-glycerol (didodecanoyl, n-C12:0) [periplasm] => 1,2-Diacyl-sn-glycerol (didodecanoyl, n-C12:0) [cytosol]. 1,2 diacylglycerol transport via flipping (periplasm to cytoplasm, n-C12:0), no gene assigned.
- 1,2-Diacyl-sn-glycerol (ditetradecanoyl, n-C14:0) [periplasm] => 1,2-Diacyl-sn-glycerol (ditetradecanoyl, n-C14:0) [cytosol]. 1,2 diacylglycerol transport via flipping (periplasm to cytoplasm, n-C14:0), no gene assigned.
- 1,2-Diacyl-sn-glycerol (ditetradec-7-enoyl, n-C14:1) [periplasm] => 1,2-Diacyl-sn-glycerol (ditetradec-7-enoyl, n-C14:1) [cytosol]. 1,2 diacylglycerol transport via flipping (periplasm to cytoplasm, n-C14:1), no gene assigned.
- 1,2-Diacyl-sn-glycerol (dihexadecanoyl, n-C16:0) [periplasm] => 1,2-Diacyl-sn-glycerol (dihexadecanoyl, n-C16:0) [cytosol]. 1,2 diacylglycerol transport via flipping (periplasm to cytoplasm, n-C16:0), no gene assigned.
- 1,2-Diacyl-sn-glycerol (dihexadec-9-enoyl, n-C16:1) [periplasm] => 1,2-Diacyl-sn-glycerol (dihexadec-9-enoyl, n-C16:1) [cytosol]. 1,2 diacylglycerol transport via flipping (periplasm to cytoplasm, n-C16:1), no gene assigned.
- 1,2-Diacyl-sn-glycerol (dioctadecanoyl, n-C18:0) [periplasm] => 1,2-Diacyl-sn-glycerol (dioctadecanoyl, n-C18:0) [cytosol]. 1,2 diacylglycerol transport via flipping (periplasm to cytoplasm, n-C18:0), no gene assigned.
- 1,2-Diacyl-sn-glycerol (dioctadec-11-enoyl, n-C18:1) [periplasm] => 1,2-Diacyl-sn-glycerol (dioctadec-11-enoyl, n-C18:1) [cytosol]. 1,2 diacylglycerol transport via flipping (periplasm to cytoplasm, n-C18:1), no gene assigned.
- (R)-Propane-1,2-diol [periplasm] <=> (R)-Propane-1,2-diol [cytosol]. (R)-Propane-1,2-diol facilitated transport (periplasm), no gene assigned.
- (S)-Propane-1,2-diol [periplasm] <=> (S)-Propane-1,2-diol [cytosol]. (S)-Propane-1,2-diol facilitated transport (periplasm), no gene assigned.
- 1,4-alpha-D-glucan [periplasm] + ATP [cytosol] + H2O [cytosol] => 1,4-alpha-D-glucan [cytosol] + ADP [cytosol] + H+ [cytosol] + Phosphate [cytosol]. 1,4-alpha-D-glucan transport via ABC system (periplasm), encoded by EcolC_3995 and EcolC_3996 and EcolC_3997 and EcolC_3994.
- 2,3-diaminopropionate [periplasm] + H+ [periplasm] => 2,3-diaminopropionate [cytosol] + H+ [cytosol]. 2,3-diaminopropionate transport in via proton symport, no gene assigned.
- 2-dodecanoyl-sn-glycerol 3-phosphate [periplasm] => 2-dodecanoyl-sn-glycerol 3-phosphate [cytosol]. 2-Acyl-sn-glycero-3-phosphatidate (n-C12:0) transporter via facilitated diffusion (periplasm), encoded by EcolC_0880.
- 2-tetradecanoyl-sn-glycerol 3-phosphate [periplasm] => 2-tetradecanoyl-sn-glycerol 3-phosphate [cytosol]. 2-Acyl-sn-glycero-3-phosphatidate (n-C14:0) transporter via facilitated diffusion (periplasm), encoded by EcolC_0880.
- 2-tetradec-7-enoyl-sn-glycerol 3-phosphate [periplasm] => 2-tetradec-7-enoyl-sn-glycerol 3-phosphate [cytosol]. 2-Acyl-sn-glycero-3-phosphatidate (n-C14:1) transporter via facilitated diffusion (periplasm), encoded by EcolC_0880.
- 2-hexadecanoyl-sn-glycerol 3-phosphate [periplasm] => 2-hexadecanoyl-sn-glycerol 3-phosphate [cytosol]. 2-Acyl-sn-glycero-3-phosphatidate (n-C16:0) transporter via facilitated diffusion (periplasm), encoded by EcolC_0880.
- 2-hexadec-9-enoyl-sn-glycerol 3-phosphate [periplasm] => 2-hexadec-9-enoyl-sn-glycerol 3-phosphate [cytosol]. 2-Acyl-sn-glycero-3-phosphatidate (n-C16:1) transporter via facilitated diffusion (periplasm), encoded by EcolC_0880.
- 3-Hydroxypropanoate [cytosol] + H+ [cytosol] => 3-Hydroxypropanoate [periplasm] + H+ [periplasm]. 3-hydroxypropionate transport via proton symport (periplasm), no gene assigned.
- 2-octadecanoyl-sn-glycerol 3-phosphate [periplasm] => 2-octadecanoyl-sn-glycerol 3-phosphate [cytosol]. 2-Acyl-sn-glycero-3-phosphatidate (n-C18:0) transporter via facilitated diffusion (periplasm), encoded by EcolC_0880.
- 2-octadec-11-enoyl-sn-glycerol 3-phosphate [periplasm] => 2-octadec-11-enoyl-sn-glycerol 3-phosphate [cytosol]. 2-Acyl-sn-glycero-3-phosphatidate (n-C18:1) transporter via facilitated diffusion (periplasm), encoded by EcolC_0880.
- 2-Acyl-sn-glycero-3-phosphoethanolamine (n-C12:0) [periplasm] => 2-Acyl-sn-glycero-3-phosphoethanolamine (n-C12:0) [cytosol]. 2-Acyl-sn-glycero-3-phosphoethanolamine (n-C12:0) transporter via facilitated diffusion (periplasm), encoded by EcolC_0880.
- 2-Acyl-sn-glycero-3-phosphoethanolamine (n-C14:0) [periplasm] => 2-Acyl-sn-glycero-3-phosphoethanolamine (n-C14:0) [cytosol]. 2-Acyl-sn-glycero-3-phosphoethanolamine (n-C14:0) transporter via facilitated diffusion (periplasm), encoded by EcolC_0880.
- 2-Acyl-sn-glycero-3-phosphoethanolamine (n-C14:1) [periplasm] => 2-Acyl-sn-glycero-3-phosphoethanolamine (n-C14:1) [cytosol]. 2-Acyl-sn-glycero-3-phosphoethanolamine (n-C14:1) transporter via facilitated diffusion (periplasm), encoded by EcolC_0880.
- 2-Acyl-sn-glycero-3-phosphoethanolamine (n-C16:0) [periplasm] => 2-Acyl-sn-glycero-3-phosphoethanolamine (n-C16:0) [cytosol]. 2-Acyl-sn-glycero-3-phosphoethanolamine (n-C16:0) transporter via facilitated diffusion (periplasm), encoded by EcolC_0880.
- 2-Acyl-sn-glycero-3-phosphoethanolamine (n-C16:1) [periplasm] => 2-Acyl-sn-glycero-3-phosphoethanolamine (n-C16:1) [cytosol]. 2-Acyl-sn-glycero-3-phosphoethanolamine (n-C16:1) transporter via facilitated diffusion (periplasm), encoded by EcolC_0880.
- 2-Acyl-sn-glycero-3-phosphoethanolamine (n-C18:0) [periplasm] => 2-Acyl-sn-glycero-3-phosphoethanolamine (n-C18:0) [cytosol]. 2-Acyl-sn-glycero-3-phosphoethanolamine (n-C18:0) transporter via facilitated diffusion (periplasm), encoded by EcolC_0880.
- 2-Acyl-sn-glycero-3-phosphoethanolamine (n-C18:1) [periplasm] => 2-Acyl-sn-glycero-3-phosphoethanolamine (n-C18:1) [cytosol]. 2-Acyl-sn-glycero-3-phosphoethanolamine (n-C18:1) transporter via facilitated diffusion (periplasm), encoded by EcolC_0880.
- 2-Acyl-sn-glycero-3-phosphoglycerol (n-C12:0) [periplasm] => 2-Acyl-sn-glycero-3-phosphoglycerol (n-C12:0) [cytosol]. 2-Acyl-sn-glycero-3-phosphoglycerol (n-C12:0) transporter via facilitated diffusion (periplasm), encoded by EcolC_0880.
- 2-Acyl-sn-glycero-3-phosphoglycerol (n-C14:0) [periplasm] => 2-Acyl-sn-glycero-3-phosphoglycerol (n-C14:0) [cytosol]. 2-Acyl-sn-glycero-3-phosphoglycerol (n-C14:0) transporter via facilitated diffusion (periplasm), encoded by EcolC_0880.
- 2-Acyl-sn-glycero-3-phosphoglycerol (n-C14:1) [periplasm] => 2-Acyl-sn-glycero-3-phosphoglycerol (n-C14:1) [cytosol]. 2-Acyl-sn-glycero-3-phosphoglycerol (n-C14:1) transporter via facilitated diffusion (periplasm), encoded by EcolC_0880.
- 2-Acyl-sn-glycero-3-phosphoglycerol (n-C16:0) [periplasm] => 2-Acyl-sn-glycero-3-phosphoglycerol (n-C16:0) [cytosol]. 2-Acyl-sn-glycero-3-phosphoglycerol (n-C16:0) transporter via facilitated diffusion (periplasm), encoded by EcolC_0880.
- 2-Acyl-sn-glycero-3-phosphoglycerol (n-C16:1) [periplasm] => 2-Acyl-sn-glycero-3-phosphoglycerol (n-C16:1) [cytosol]. 2-Acyl-sn-glycero-3-phosphoglycerol (n-C16:1) transporter via facilitated diffusion (periplasm), encoded by EcolC_0880.
- 2-Acyl-sn-glycero-3-phosphoglycerol (n-C18:0) [periplasm] => 2-Acyl-sn-glycero-3-phosphoglycerol (n-C18:0) [cytosol]. 2-Acyl-sn-glycero-3-phosphoglycerol (n-C18:0) transporter via facilitated diffusion (periplasm), encoded by EcolC_0880.
- 2-Acyl-sn-glycero-3-phosphoglycerol (n-C18:1) [periplasm] => 2-Acyl-sn-glycero-3-phosphoglycerol (n-C18:1) [cytosol]. 2-Acyl-sn-glycero-3-phosphoglycerol (n-C18:1) transporter via facilitated diffusion (periplasm), encoded by EcolC_0880.
- 5-Methylthio-D-ribose [cytosol] + H+ [cytosol] => 5-Methylthio-D-ribose [periplasm] + H+ [periplasm]. 5-Methylthio-D-ribose transport via proton symport (periplasm), no gene assigned.
- O-Acetyl-L-serine [cytosol] => O-Acetyl-L-serine [periplasm]. O-Acetyl-L-serine export via facilitated transport, encoded by EcolC_1099 or EcolC_2125.
- Acetate [periplasm] + H+ [periplasm] <=> Acetate [cytosol] + H+ [cytosol]. Acetate reversible transport via proton symport (periplasm), no gene assigned.
- Acetate [periplasm] + Sodium [periplasm] => Acetate [cytosol] + Sodium [cytosol]. Na+/Acetate symport (periplasm), encoded by EcolC_3960.
- 2-Oxoglutarate [periplasm] + H+ [periplasm] <=> 2-Oxoglutarate [cytosol] + H+ [cytosol]. 2-oxoglutarate reversible transport via symport (periplasm), encoded by EcolC_1090.
- D-Alanyl-D-alanine [periplasm] + ATP [cytosol] + H2O [cytosol] => ADP [cytosol] + D-Alanyl-D-alanine [cytosol] + H+ [cytosol] + Phosphate [cytosol]. D-alanyl-D-alanine (DalaDala) transport via ABC system (periplasm), encoded by (EcolC_2170 and EcolC_2171 and EcolC_2172 and EcolC_2173 and EcolC_2174) or (EcolC_0171 and EcolC_0172 and EcolC_0173 and EcolC_0174 and EcolC_0175).
- Adenine [periplasm] + H+ [periplasm] <=> Adenine [cytosol] + H+ [cytosol]. Adenine transport via proton symport (reversible) (periplasm), encoded by EcolC_0057 or EcolC_0035.
- L-Alanine [periplasm] + ATP [cytosol] + H2O [cytosol] => ADP [cytosol] + L-Alanine [cytosol] + H+ [cytosol] + Phosphate [cytosol]. L-alanine transport via ABC system (periplasm), encoded by EcolC_0262 and EcolC_0261 and EcolC_0259 and EcolC_0256 and EcolC_0260.
- L-Alanine [periplasm] + H+ [periplasm] <=> L-Alanine [cytosol] + H+ [cytosol]. L-alanine transport in via proton symport (periplasm), no gene assigned.
- L-Alanine [periplasm] + H+ [periplasm] => L-Alanine [cytosol] + H+ [cytosol]. L-alanine transport in via proton symport (periplasm), encoded by EcolC_3798.
- L-Alanine [periplasm] + Sodium [periplasm] => L-Alanine [cytosol] + Sodium [cytosol]. L-alanine transport in via sodium symport (periplasm), encoded by EcolC_3648.
- Adenosine [periplasm] + H+ [periplasm] => Adenosine [cytosol] + H+ [cytosol]. Adenosine transport in via proton symport (periplasm), encoded by EcolC_0750 or EcolC_1277.
- Adenosylcobalamin [periplasm] + ATP [cytosol] + H2O [cytosol] => Adenosylcobalamin [cytosol] + ADP [cytosol] + H+ [cytosol] + Phosphate [cytosol]. Adenosylcobalamin transport via ABC system (periplasm), encoded by EcolC_1920 and EcolC_1922 and EcolC_3501.
- Acetoacetate [periplasm] + H+ [periplasm] <=> Acetoacetate [cytosol] + H+ [cytosol]. Acetoacetate transport via proton symport  (periplasm), encoded by EcolC_1427.
- Allantoin [periplasm] + H+ [periplasm] <=> Allantoin [cytosol] + H+ [cytosol]. Allantoin transport in via proton symport (periplasm), encoded by EcolC_3112.
- D-Allose [periplasm] + ATP [cytosol] + H2O [cytosol] => ADP [cytosol] + D-Allose [cytosol] + H+ [cytosol] + Phosphate [cytosol]. D-allose transport via ABC system (periplasm), encoded by EcolC_3939 and EcolC_3938 and EcolC_3940.
- Acetaldehyde [periplasm] <=> Acetaldehyde [cytosol]. Acetaldehyde reversible transport (periplasm), spontaneous (no gene).
- L-Ascorbate [periplasm] + Phosphoenolpyruvate [cytosol] => L-ascorbate-6-phosphate [cytosol] + Pyruvate [cytosol]. L-ascorbate transport via PEP:Pyr PTS (periplasm), encoded by EcolC_1263 and EcolC_1262 and EcolC_3818 and EcolC_3819 and EcolC_3820.
- H+ [periplasm] + Pyruvate [periplasm] <=> H+ [cytosol] + Pyruvate [cytosol]. Pyruvate reversible transport via proton symport (periplasm), no gene assigned.
- L-Asparagine [periplasm] + ATP [cytosol] + H2O [cytosol] => ADP [cytosol] + L-Asparagine [cytosol] + H+ [cytosol] + Phosphate [cytosol]. L-asparagine transport via ABC system (periplasm), no gene assigned.
- L-Asparagine [periplasm] + H+ [periplasm] <=> L-Asparagine [cytosol] + H+ [cytosol]. L-asparagine reversible transport via proton symport (periplasm), encoded by EcolC_2206.
- Arsenite [cytosol] + ATP [cytosol] + H2O [cytosol] => ADP [cytosol] + Arsenite [periplasm] + H+ [cytosol] + Phosphate [cytosol]. Arsenite efflux via ATP hydrolysis (periplasm) (EC 3.6.3.16), encoded by EcolC_0214.
- L-Aspartate [periplasm] + ATP [cytosol] + H2O [cytosol] => ADP [cytosol] + L-Aspartate [cytosol] + H+ [cytosol] + Phosphate [cytosol]. L-aspartate transport via ABC system (periplasm) (EC 3.6.3.21), encoded by EcolC_2990 and EcolC_2991 and EcolC_2992 and EcolC_2993.
- L-Aspartate [periplasm] + H+ [periplasm] <=> L-Aspartate [cytosol] + H+ [cytosol]. L-aspartate transport in via proton symport (periplasm), no gene assigned.
- L-Aspartate [periplasm] + 2 H+ [periplasm] => L-Aspartate [cytosol] + 2 H+ [cytosol]. Aspartate transport via proton symport (2 H) (periplasm), encoded by EcolC_0189.
- L-Aspartate [periplasm] + 3 H+ [periplasm] => L-Aspartate [cytosol] + 3 H+ [cytosol]. L-asparate transport via proton symport (3 H) (periplasm), encoded by EcolC_3874 or EcolC_3904.
- L-Aspartate [periplasm] + H+ [periplasm] => L-Aspartate [cytosol] + H+ [cytosol]. L-aspartate transport in via proton symport (periplasm), encoded by EcolC_3950.
- Aerobactin [periplasm] + ATP [cytosol] + H2O [cytosol] => ADP [cytosol] + Aerobactin [cytosol] + H+ [cytosol] + Phosphate [cytosol]. Aerobactin transport via ABC system (periplasm), encoded by EcolC_3506 and EcolC_3508 and EcolC_3507.
- Arbutin [periplasm] + Phosphoenolpyruvate [cytosol] => Arbutin 6-phosphate [cytosol] + Pyruvate [cytosol]. Arbutin transport via PEP:Pyr PTS (periplasm), encoded by (EcolC_4272 and EcolC_1263 and EcolC_1262) or (EcolC_0997 and EcolC_1263 and EcolC_1262).
- Beta-Alanine [periplasm] + H+ [periplasm] => Beta-Alanine [cytosol] + H+ [cytosol]. Beta-alanine transport in via proton symport (periplasm), encoded by EcolC_3798.
- N-Acetyl-D-glucosamine [periplasm] + Phosphoenolpyruvate [cytosol] => N-Acetyl-D-glucosamine 6-phosphate [cytosol] + Pyruvate [cytosol]. N-Acetyl-D-glucosamine transport via PEP:Pyr PTS  (periplasm), encoded by (EcolC_1261 and EcolC_2500 and EcolC_1263 and EcolC_1262) or (EcolC_2977 and EcolC_1263 and EcolC_1262).
- ATP [cytosol] + Cys Gly [periplasm] + H2O [cytosol] => ADP [cytosol] + Cys Gly [cytosol] + H+ [cytosol] + Phosphate [cytosol]. L-Cysteinylglycine (Cys-Gly) transport via ABC system (periplasm), encoded by EcolC_0171 and EcolC_0172 and EcolC_0173 and EcolC_0174 and EcolC_0175.
- ATP [cytosol] + Choline [periplasm] + H2O [cytosol] => ADP [cytosol] + Choline [cytosol] + H+ [cytosol] + Phosphate [cytosol]. Choline transport via ABC system (periplasm), encoded by EcolC_1519 and EcolC_1518 and EcolC_1517 and EcolC_1516.
- Biotin [periplasm] + H+ [periplasm] => Biotin [cytosol] + H+ [cytosol]. Biotin transport via proton symport (periplasm), no gene assigned.
- Choline [periplasm] + H+ [periplasm] => Choline [cytosol] + H+ [cytosol]. Choline transport via proton symport (periplasm), encoded by EcolC_3309 or EcolC_1832.
- N,N'-diacetylchitobiose [periplasm] + Phosphoenolpyruvate [cytosol] => Diacetylchitobiose-6-phosphate [cytosol] + Pyruvate [cytosol]. Chitobiose transport via PEP:Pyr PTS (periplasm), encoded by EcolC_1262.
- ATP [cytosol] + Butanesulfonate [periplasm] + H2O [cytosol] => ADP [cytosol] + Butanesulfonate [cytosol] + H+ [cytosol] + Phosphate [cytosol]. Butanesulfonate transport via ABC system (periplasm), encoded by (EcolC_2660 and EcolC_2663 and EcolC_2662) or (EcolC_3263 and EcolC_3262 and EcolC_3261).
- Butyrate (n-C4:0) [periplasm] + H+ [periplasm] <=> Butyrate (n-C4:0) [cytosol] + H+ [cytosol]. Butyrate transport via proton symport, reversible (periplasm), encoded by EcolC_1427.
- ATP [cytosol] + Cobinamide [periplasm] + H2O [cytosol] => ADP [cytosol] + Cobinamide [cytosol] + H+ [cytosol] + Phosphate [cytosol]. Cobinamide transport via ABC system (uptake, periplasm) (EC 3.6.3.33), encoded by EcolC_1920 and EcolC_1922 and EcolC_3501.
- ATP [cytosol] + Cob(I)alamin [periplasm] + H2O [cytosol] => ADP [cytosol] + Cob(I)alamin [cytosol] + H+ [cytosol] + Phosphate [cytosol]. Cob(1)alamin transport via ABC system (periplasm) (EC 3.6.3.33), encoded by EcolC_1920 and EcolC_1922 and EcolC_3501.
- CO2 [periplasm] <=> CO2 [cytosol]. CO2 transporter via diffusion (periplasm), spontaneous (no gene).
- N-Acetyl-D-mannosamine [periplasm] + Phosphoenolpyruvate [cytosol] => N-Acetyl-D-mannosamine 6-phosphate [cytosol] + Pyruvate [cytosol]. N-acetyl-D-mannosamine transport via PTS  (periplasm), encoded by manX and EcolC_1814 and EcolC_1813 and EcolC_1263 and EcolC_1262.
- N-Acetylmuramate [periplasm] + Phosphoenolpyruvate [cytosol] => N-acetylmuramate 6-phosphate [cytosol] + Pyruvate [cytosol]. N-acetylmuramate transport via PEP:Pyr PTS (periplasm), encoded by EcolC_1261 and EcolC_1250 and EcolC_1263 and EcolC_1262.
- ATP [cytosol] + Coprogen [periplasm] + H2O [cytosol] => ADP [cytosol] + Coprogen [cytosol] + H+ [cytosol] + Phosphate [cytosol]. Coprogen transport via ABC system (periplasm), encoded by EcolC_3506 and EcolC_3508 and EcolC_3507.
- N-Acetylneuraminate [periplasm] + H+ [periplasm] => N-Acetylneuraminate [cytosol] + H+ [cytosol]. N-acetylneuraminate proton symport (periplasm), encoded by EcolC_0482.
- Cytidine [periplasm] + H+ [periplasm] => Cytidine [cytosol] + H+ [cytosol]. Cytidine transport in via proton symport (periplasm), encoded by EcolC_1277 or EcolC_0750.
- H+ [periplasm] + D-Lactate [periplasm] <=> H+ [cytosol] + D-Lactate [cytosol]. D-lactate transport via proton symport (periplasm), encoded by EcolC_0105 or EcolC_0726.
- Deoxyadenosine [periplasm] + H+ [periplasm] => Deoxyadenosine [cytosol] + H+ [cytosol]. Deoxyadenosine transport in via proton symport (periplasm), encoded by EcolC_0750 or EcolC_1277.
- ATP [cytosol] + L-Carnitine [periplasm] + H2O [cytosol] => ADP [cytosol] + L-Carnitine [cytosol] + H+ [cytosol] + Phosphate [cytosol]. L-carnitine transport via ABC system (periplasm), encoded by EcolC_1029 and EcolC_1028 and EcolC_1027.
- L-Carnitine [periplasm] + H+ [periplasm] <=> L-Carnitine [cytosol] + H+ [cytosol]. L-carnitine outward transport (H+ antiport), encoded by EcolC_3916.
- L-Carnitine [periplasm] + Gamma-butyrobetaine [cytosol] => L-Carnitine [cytosol] + Gamma-butyrobetaine [periplasm]. Carnitine/butyrobetaine antiporter (periplasm), encoded by EcolC_3615.
- Cytosine [periplasm] + H+ [periplasm] => Cytosine [cytosol] + H+ [cytosol]. Cytosine transport in via proton symport (periplasm), encoded by EcolC_3289.
- D-Alanine [periplasm] + H+ [periplasm] => D-Alanine [cytosol] + H+ [cytosol]. D-alanine transport in via proton symport (periplasm), encoded by EcolC_3798.
- ATP [cytosol] + Crotonobetaine [periplasm] + H2O [cytosol] => ADP [cytosol] + Crotonobetaine [cytosol] + H+ [cytosol] + Phosphate [cytosol]. Crotonobetaine transport via ABC system (periplasm), encoded by EcolC_1029 and EcolC_1028 and EcolC_1027.
- Crotonobetaine [periplasm] + H+ [periplasm] <=> Crotonobetaine [cytosol] + H+ [cytosol]. Cronobetaine outward transport (H+ antiport), encoded by EcolC_3916.
- Meso-2,6-Diaminoheptanedioate [periplasm] + ATP [cytosol] + H2O [cytosol] => Meso-2,6-Diaminoheptanedioate [cytosol] + ADP [cytosol] + H+ [cytosol] + Phosphate [cytosol]. M-diaminopimelic acid ABC transport (periplasm), no gene assigned.
- Cyanate [periplasm] + H+ [periplasm] => Cyanate [cytosol] + H+ [cytosol]. Cyanate transport via proton symport (periplasm), encoded by EcolC_3284.
- ATP [cytosol] + D-Cysteine [periplasm] + H2O [cytosol] => ADP [cytosol] + D-Cysteine [cytosol] + H+ [cytosol] + Phosphate [cytosol]. D-cysteine uptake via ABC system (periplasm), no gene assigned.
- Deoxycytidine [periplasm] + H+ [periplasm] => Deoxycytidine [cytosol] + H+ [cytosol]. Deoxycytidine transport in via proton symport (periplasm), encoded by EcolC_1277 or EcolC_0750.
- 2-Dehydro-3-deoxy-D-gluconate [periplasm] + H+ [periplasm] <=> 2-Dehydro-3-deoxy-D-gluconate [cytosol] + H+ [cytosol]. 2-dehydro-3-deoxy-D-gluconate transport via proton symport, reversible (periplasm), encoded by EcolC_4108.
- Deoxyguanosine [periplasm] + H+ [periplasm] => Deoxyguanosine [cytosol] + H+ [cytosol]. Deoxyguanosine transport in via proton symport (periplasm), encoded by EcolC_0750.
- H+ [periplasm] + D-Serine [periplasm] => H+ [cytosol] + D-Serine [cytosol]. D-serine transport in via proton symport (periplasm), encoded by EcolC_3798.
- Deoxyuridine [periplasm] + H+ [periplasm] => Deoxyuridine [cytosol] + H+ [cytosol]. Deoxyuridine transport in via proton symport (periplasm), encoded by EcolC_0750 or EcolC_1277.
- Ethanolamine [periplasm] + H+ [periplasm] => Ethanolamine [cytosol] + H+ [cytosol]. Ethanolamine transport in via proton symport, no gene assigned.
- ATP [cytosol] + Ethanesulfonate [periplasm] + H2O [cytosol] => ADP [cytosol] + Ethanesulfonate [cytosol] + H+ [cytosol] + Phosphate [cytosol]. Ethanesulfonate transport via ABC system (periplasm), encoded by EcolC_2660 and EcolC_2663 and EcolC_2662.
- Ethanol [periplasm] <=> Ethanol [cytosol]. Ethanol reversible transport via diffusion (periplasm), spontaneous (no gene).
- D-Fructose 6-phosphate [periplasm] + 2 Phosphate [cytosol] => D-Fructose 6-phosphate [cytosol] + 2 Phosphate [periplasm]. Fructose-6-phosphate transport via phosphate antiport (periplasm), encoded by EcolC_0033.
- Dihydroxyacetone [periplasm] <=> Dihydroxyacetone [cytosol]. Dihydroxyacetone transport via facilitated diffusion (periplasm), no gene assigned.
- Formaldehyde [periplasm] <=> Formaldehyde [cytosol]. Formaldehyde transport via diffusion (periplasm), spontaneous (no gene).
- Enterochelin [cytosol] + H+ [periplasm] => Enterochelin [periplasm] + H+ [cytosol]. Enterochelin transport (secretion), encoded by EcolC_3053.
- Fructoselysine [periplasm] + H+ [periplasm] => Fructoselysine [cytosol] + H+ [cytosol]. Fructoselysine transport via proton symport (periplasm), encoded by EcolC_0342.
- D-Fructose [periplasm] + Phosphoenolpyruvate [cytosol] => D-Fructose 6-phosphate [cytosol] + Pyruvate [cytosol]. Fructose transport via PEP:Pyr PTS (f6p generating) (periplasm), encoded by manX and EcolC_1814 and EcolC_1813 and EcolC_1263 and EcolC_1262.
- D-Fructose [periplasm] + Phosphoenolpyruvate [cytosol] => D-Fructose 1-phosphate [cytosol] + Pyruvate [cytosol]. D-fructose transport via PEP:Pyr PTS (periplasm), encoded by EcolC_1481 and EcolC_1479 and EcolC_1263 and EcolC_1262.
- Fumarate [periplasm] + 2 H+ [periplasm] => Fumarate [cytosol] + 2 H+ [cytosol]. Fumarate transport via proton symport (2 H) (periplasm), encoded by EcolC_0189.
- Fumarate [periplasm] + 3 H+ [periplasm] => Fumarate [cytosol] + 3 H+ [cytosol]. Fumarate transport via proton symport (3 H) (periplasm), encoded by EcolC_3874 or EcolC_3904 or EcolC_3023.
- L-Fucose [periplasm] + H+ [periplasm] <=> L-Fucose [cytosol] + H+ [cytosol]. L-fucose transport via proton symport (periplasm), encoded by EcolC_0911.
- D-Galactonate [periplasm] + H+ [periplasm] => D-Galactonate [cytosol] + H+ [cytosol]. D-galactonate transport via proton symport (periplasm), encoded by EcolC_0012.
- D-Galactarate [periplasm] + H+ [periplasm] <=> D-Galactarate [cytosol] + H+ [cytosol]. D-galactarte transport via proton symport, reversible (periplasm), encoded by EcolC_0923 or EcolC_0573.
- Galactitol [periplasm] + Phosphoenolpyruvate [cytosol] => Galactitol 1-phosphate [cytosol] + Pyruvate [cytosol]. Galactitol transport via PEP:Pyr PTS (periplasm), encoded by EcolC_1553 and EcolC_1554 and EcolC_1555 and EcolC_1263 and EcolC_1262.
- D-Galacturonate [periplasm] + H+ [periplasm] <=> D-Galacturonate [cytosol] + H+ [cytosol]. D-galacturonate transport via proton symport, reversible (periplasm), encoded by EcolC_0607.
- ATP [cytosol] + Sn-Glycero-3-phosphocholine [periplasm] + H2O [cytosol] => ADP [cytosol] + Sn-Glycero-3-phosphocholine [cytosol] + H+ [cytosol] + Phosphate [cytosol]. Sn-glycerol-3-phosphocholine transport via ABC system (periplasm), encoded by EcolC_0264 and EcolC_0263 and EcolC_0266 and EcolC_0265.
- ATP [cytosol] + D-Galactose [periplasm] + H2O [cytosol] => ADP [cytosol] + D-Galactose [cytosol] + H+ [cytosol] + Phosphate [cytosol]. D-galactose transport via ABC system (periplasm) (EC 3.6.3.17), encoded by (EcolC_1499 and EcolC_1498 and EcolC_1500) or (EcolC_3780 and EcolC_3783 and EcolC_3782 and EcolC_3781).
- D-Galactose [periplasm] + H+ [periplasm] => D-Galactose [cytosol] + H+ [cytosol]. D-galactose transport in via proton symport (periplasm), encoded by EcolC_0771.
- ATP [cytosol] + Sn-Glycero-3-phosphoethanolamine [periplasm] + H2O [cytosol] => ADP [cytosol] + Sn-Glycero-3-phosphoethanolamine [cytosol] + H+ [cytosol] + Phosphate [cytosol]. Sn-glycerol-3-phosphoethanolamine transport via ABC system (periplasm), encoded by EcolC_0264 and EcolC_0263 and EcolC_0266 and EcolC_0265.
- D-Glucosamine 6-phosphate [periplasm] + 2 Phosphate [cytosol] => D-Glucosamine 6-phosphate [cytosol] + 2 Phosphate [periplasm]. D-Glucosamine 6-phosphate transport via phosphate antiport (periplasm), encoded by EcolC_0033.
- D-Glucosamine [periplasm] + Phosphoenolpyruvate [cytosol] => D-Glucosamine 6-phosphate [cytosol] + Pyruvate [cytosol]. D-glucosamine transport via PEP:Pyr PTS (periplasm), encoded by manX and EcolC_1814 and EcolC_1813 and EcolC_1263 and EcolC_1262.
- ATP [cytosol] + Glycerophosphoglycerol [periplasm] + H2O [cytosol] => ADP [cytosol] + Glycerophosphoglycerol [cytosol] + H+ [cytosol] + Phosphate [cytosol]. Sn-glycerol-3-phosphoglycerol transport via ABC system (periplasm), encoded by EcolC_0264 and EcolC_0263 and EcolC_0266 and EcolC_0265.
- ATP [cytosol] + Sn-Glycero-3-phospho-1-inositol [periplasm] + H2O [cytosol] => ADP [cytosol] + Sn-Glycero-3-phospho-1-inositol [cytosol] + H+ [cytosol] + Phosphate [cytosol]. Sn-glycerol-3-phosphoethanolamine transport via ABC system (periplasm), encoded by EcolC_0264 and EcolC_0263 and EcolC_0266 and EcolC_0265.
- ATP [cytosol] + Glycerophosphoserine [periplasm] + H2O [cytosol] => ADP [cytosol] + Glycerophosphoserine [cytosol] + H+ [cytosol] + Phosphate [cytosol]. Sn-glycerol-3-phosphoserine transport via ABC system (periplasm), encoded by EcolC_0264 and EcolC_0263 and EcolC_0266 and EcolC_0265.
- D-Glucose 6-phosphate [periplasm] + 2 Phosphate [cytosol] => D-Glucose 6-phosphate [cytosol] + 2 Phosphate [periplasm]. Glucose-6-phosphate transport via phosphate antiport (periplasm), encoded by EcolC_0033.
- L-Galactonate [periplasm] + H+ [periplasm] => L-Galactonate [cytosol] + H+ [cytosol]. L-galactonate transport via proton symport (periplasm), encoded by EcolC_3699.
- D-Gluconate [periplasm] + H+ [periplasm] <=> D-Gluconate [cytosol] + H+ [cytosol]. D-gluconate transport via proton symport, reversible (periplasm), encoded by EcolC_0277 or EcolC_0298.
- D-Glucuronate [periplasm] + H+ [periplasm] <=> D-Glucuronate [cytosol] + H+ [cytosol]. D-glucuronate transport via proton symport, reversible (periplasm), encoded by EcolC_4108 or EcolC_0607.
- ATP [cytosol] + D-Glucose [periplasm] + H2O [cytosol] => ADP [cytosol] + D-Glucose [cytosol] + H+ [cytosol] + Phosphate [cytosol]. D-glucose transport via ABC system (periplasm) (EC 3.6.3.17), encoded by EcolC_1499 and EcolC_1498 and EcolC_1500.
- D-Glucose [periplasm] + Phosphoenolpyruvate [cytosol] => D-Glucose 6-phosphate [cytosol] + Pyruvate [cytosol]. D-glucose transport via PEP:Pyr PTS (periplasm), encoded by (EcolC_1261 and malX and EcolC_1263 and EcolC_1262) or (EcolC_1261 and EcolC_2500 and EcolC_1263 and EcolC_1262) or (manX and EcolC_1814 and EcolC_1813 and EcolC_1263 and EcolC_1262).
- D-Glucose [periplasm] + H+ [periplasm] => D-Glucose [cytosol] + H+ [cytosol]. D-glucose transport in via proton symport (periplasm), encoded by EcolC_0771.
- D-Glucarate [periplasm] + H+ [periplasm] <=> D-Glucarate [cytosol] + H+ [cytosol]. D-glucarate transport via proton symport, reversible (periplasm), encoded by EcolC_0573 or EcolC_0923.
- ATP [cytosol] + L-Glutamine [periplasm] + H2O [cytosol] => ADP [cytosol] + L-Glutamine [cytosol] + H+ [cytosol] + Phosphate [cytosol]. L-glutamine transport via ABC system (periplasm) (EC 3.6.3.21), encoded by EcolC_2832 and EcolC_2833 and EcolC_2834.
- Glycerol [cytosol] <=> Glycerol [periplasm]. Glycerol transport via channel (periplasm), encoded by EcolC_4091 (can also be spontaneous).
- Deoxyinosine [periplasm] + H+ [periplasm] => Deoxyinosine [cytosol] + H+ [cytosol]. Deoxyinosine transport in via proton symport (periplasm), encoded by EcolC_0750.
- Glycine [periplasm] + H+ [periplasm] => Glycine [cytosol] + H+ [cytosol]. Glycine transport in via proton symport (periplasm), encoded by EcolC_3798 or EcolC_1832.
- Glycine [periplasm] + H+ [periplasm] <=> Glycine [cytosol] + H+ [cytosol]. Glycine transport in via proton symport (periplasm), no gene assigned.
- Glycine [periplasm] + Sodium [periplasm] => Glycine [cytosol] + Sodium [cytosol]. Glycine transport in via sodium symport (periplasm), encoded by EcolC_3648.
- ATP [cytosol] + L-Glutamate [periplasm] + H2O [cytosol] => ADP [cytosol] + L-Glutamate [cytosol] + H+ [cytosol] + Phosphate [cytosol]. L-glutamate transport via ABC system (periplasm) (EC 3.6.3.21), encoded by EcolC_2990 and EcolC_2991 and EcolC_2992 and EcolC_2993.
- 4-Aminobutanoate [cytosol] + L-Glutamate [periplasm] <=> 4-Aminobutanoate [periplasm] + L-Glutamate [cytosol]. 4-aminobutyrate/glutamate antiport (periplasm), encoded by EcolC_2165.
- 4-Aminobutanoate [periplasm] + H+ [periplasm] => 4-Aminobutanoate [cytosol] + H+ [cytosol]. 4-aminobutyrate transport in via proton symport (periplasm), encoded by EcolC_1043.
- L-Glutamate [periplasm] + H+ [periplasm] <=> L-Glutamate [cytosol] + H+ [cytosol]. L-glutamate transport via proton symport, reversible (periplasm), encoded by EcolC_3950.
- L-Glutamate [periplasm] + Sodium [periplasm] => L-Glutamate [cytosol] + Sodium [cytosol]. Na+/glutamate symport (periplasm), encoded by EcolC_0058.
- D-Glyceraldehyde [periplasm] <=> D-Glyceraldehyde [cytosol]. Glyceraldehyde facilitated diffusion (periplasm), encoded by EcolC_4091.
- ATP [cytosol] + Glycine betaine [periplasm] + H2O [cytosol] => ADP [cytosol] + Glycine betaine [cytosol] + H+ [cytosol] + Phosphate [cytosol]. Glycine betaine transport via ABC system (periplasm), encoded by EcolC_1519 and EcolC_1518 and EcolC_1517 and EcolC_1516.
- Glycine betaine [periplasm] + H+ [periplasm] => Glycine betaine [cytosol] + H+ [cytosol]. Glycine betaine transport via proton symport (periplasm), encoded by EcolC_1832 or EcolC_3916.
- ATP [cytosol] + Glycerol 2-phosphate [periplasm] + H2O [cytosol] => ADP [cytosol] + Glycerol 2-phosphate [cytosol] + H+ [cytosol] + Phosphate [cytosol]. Sn-Glycerol 2-phosphate transport via ABC system (periplasm), encoded by EcolC_0264 and EcolC_0263 and EcolC_0266 and EcolC_0265.
- ATP [cytosol] + Glycerol 3-phosphate [periplasm] + H2O [cytosol] => ADP [cytosol] + Glycerol 3-phosphate [cytosol] + H+ [cytosol] + Phosphate [cytosol]. Sn-Glycerol 3-phosphate transport via ABC system (periplasm) (EC 3.6.3.20), encoded by EcolC_0264 and EcolC_0263 and EcolC_0266 and EcolC_0265.
- Glycerol 3-phosphate [periplasm] + Phosphate [cytosol] => Glycerol 3-phosphate [cytosol] + Phosphate [periplasm]. Glycerol-3-phosphate : phosphate antiporter (periplasm), encoded by EcolC_1411.
- (R)-Glycerate [periplasm] + H+ [periplasm] <=> (R)-Glycerate [cytosol] + H+ [cytosol]. D-glycerate transport via proton symport, reversible (periplasm), encoded by EcolC_0923 or EcolC_0573.
- Glycolate [periplasm] + H+ [periplasm] <=> Glycolate [cytosol] + H+ [cytosol]. Glycolate transport via proton symport, reversible (periplasm), encoded by EcolC_0105 or EcolC_0726.
- Guanosine [periplasm] + H+ [periplasm] => Guanosine [cytosol] + H+ [cytosol]. Guanosine transport in via proton symport (periplasm), encoded by EcolC_0750.
- Glycolate [periplasm] + Sodium [periplasm] => Glycolate [cytosol] + Sodium [cytosol]. Glycolate transport via sodium symport (periplasm), encoded by EcolC_3960.
- Guanine [periplasm] + H+ [periplasm] => Guanine [cytosol] + H+ [cytosol]. Guanine transport in via proton symport (periplasm), encoded by EcolC_0057.
- Guanine [periplasm] <=> Guanine [cytosol]. Guanine transport via diffusion (periplasm), no gene assigned.
- H2O [periplasm] <=> H2O [cytosol]. H2O transport via diffusion (periplasm), encoded by EcolC_2721 (can also be spontaneous).
- Hydrogen sulfide [cytosol] => Hydrogen sulfide [periplasm]. H2s transport (periplasm), spontaneous (no gene).
- Hydrogen [periplasm] <=> Hydrogen [cytosol]. Hydrogen transport diffusion (periplasm), spontaneous (no gene).
- 3-(3-hydroxy-phenyl)propionate [periplasm] + H+ [periplasm] <=> 3-(3-hydroxy-phenyl)propionate [cytosol] + H+ [cytosol]. 3-(3-hydroxyphenyl)propionate transport via proton symport, reversible (periplasm), encoded by EcolC_3272.
- Dimethyl sulfoxide [periplasm] <=> Dimethyl sulfoxide [cytosol]. Dimethyl sulfoxide transport via diffusion (periplasm), spontaneous (no gene).
- 3-hydroxycinnamic acid [periplasm] + H+ [periplasm] <=> 3-hydroxycinnamic acid [cytosol] + H+ [cytosol]. 3-hydroxycinnamic acid transport via proton symport, reversible (periplasm), encoded by EcolC_3272.
- Hypoxanthine [periplasm] <=> Hypoxanthine [cytosol]. Hypoxanthine transport (periplasm), no gene assigned.
- H+ [periplasm] + Hexanoate (n-C6:0) [periplasm] <=> H+ [cytosol] + Hexanoate (n-C6:0) [cytosol]. Hexanoate transport via proton symport, reversible (periplasm), encoded by EcolC_1427.
- ATP [cytosol] + H2O [cytosol] + L-Histidine [periplasm] => ADP [cytosol] + H+ [cytosol] + L-Histidine [cytosol] + Phosphate [cytosol]. L-histidine transport via ABC system (periplasm) (EC 3.6.3.21), encoded by EcolC_1343 and EcolC_1345 and EcolC_1346 and EcolC_1344.
- H+ [periplasm] + L-Histidine [periplasm] <=> H+ [cytosol] + L-Histidine [cytosol]. L-histidine reversible transport via proton symport (periplasm), encoded by EcolC_3547.
- ATP [cytosol] + H2O [cytosol] + L-Isoleucine [periplasm] => ADP [cytosol] + H+ [cytosol] + L-Isoleucine [cytosol] + Phosphate [cytosol]. L-isoleucine transport via ABC system (periplasm), encoded by EcolC_0262 and EcolC_0261 and EcolC_0259 and EcolC_0256 and EcolC_0260.
- H+ [periplasm] + L-Isoleucine [periplasm] <=> H+ [cytosol] + L-Isoleucine [cytosol]. L-isoleucine reversible transport via proton symport (periplasm), encoded by EcolC_3232.
- H+ [periplasm] + Indole [periplasm] <=> H+ [cytosol] + Indole [cytosol]. Indole transport via proton symport, reversible (periplasm), encoded by EcolC_0537.
- H+ [periplasm] + L-Homoserine [cytosol] => H+ [cytosol] + L-Homoserine [periplasm]. L-homoserineserine efflux via proton symport, encoded by EcolC_2830 or EcolC_4184.
- ATP [cytosol] + H2O [cytosol] + L-Leucine [periplasm] => ADP [cytosol] + H+ [cytosol] + L-Leucine [cytosol] + Phosphate [cytosol]. L-leucine transport via ABC system (periplasm), encoded by (EcolC_0262 and EcolC_0261 and EcolC_0259 and EcolC_0256 and EcolC_0260) or (EcolC_0262 and EcolC_0261 and EcolC_0259 and EcolC_0258 and EcolC_0260).